MNXR199470: reaction in the MetaNetX namespace

Reaction: a (2E)-unsaturated fatty acyl-[acp] + glycine = an (R)-3-[(carboxylmethyl)amino]fatty acyl-[acp] + H(+)
Mass and charge balanced.
Compounds:
- a (2E)-unsaturated fatty acyl-[acp] (MNXM1562608; metacycM:2E-Unsaturated-Fatty-Acyl-ACP), C17H26N3O9PS*3, charge -1, SMILES [*]/C=C/C(=O)SCCNC(=O)CCNC(=O)[C@H](O)C(C)(C)COP(=O)([O-])OC[C@H](N[*])C([*])=O
- glycine (MNXM29; chebi:57305), C2H5NO2, charge 0, SMILES [NH3+]CC(=O)[O-]
- an (R)-3-[(carboxylmethyl)amino]fatty acyl-[acp] (MNXM1563089; metacycM:R-3-Carboxylmethylaminofattyacyl-ACP), C19H30N4O11PS*3, charge -2, SMILES [*]N[C@@H](COP(=O)([O-])OCC(C)(C)[C@@H](O)C(=O)NCCC(=O)NCCSC(=O)C[C@@H]([*])NCC(=O)[O-])C([*])=O
- H(+) (MNXM1; mnx:PROTON), H, charge 1, SMILES [H+]

The same reaction in each source database:
- MetaCyc RXN-22677: glycine + a (2E)-unsaturated fatty acyl-[acp] => an (R)-3-[(carboxylmethyl)amino]fatty acyl-[acp] + H+
